Network of upregulated genes in C2C12 cells treated with rhBMP2 and rhBMP7 using the STRING 9.0 pathway analyzer
Unveiling novel genes upregulated by both rhBMP2 and rhBMP7 during early osteoblastic transdifferentiation of C2C12 cells. Juan C Bustos-Valenzuela, et al. BMC Res Notes. 2011;4:370-370. PMC3196718, F4

Network of upregulated genes in C2C12 cells treated with rhBMP2 and rhBMP7 using the STRING 9.0 pathway analyzer. STRING 9.0 is a database of known and predicted protein interactions. The interactions may be physically direct or indirect (functional). The list of protein names are inserted as input and the organism to be analyzed is selected in a user-friendly web-browser interface. The network, composed of the uploaded proteins, is constructed based on four different sources: genomic context, high-throughput experiments, co-expression and scientific reports (http://string-db.org/). The upregulated genes found in each group (C2C12 cells treated with rhBMP7 or rhBMP2) were matched and classified according to a pre-described interaction (activation, repression, or predicted interaction). The circles represent the genes and the blue edges represent the interaction between them. The edges are based on proteins being co-mentioned in scientific publications as well as their association in curated databases. The edge thickness is directly proportional to the degree of evidence available, with lack of evidence for interactions in the literature being represented as no edges among the genes. Runx2: Runt Related Transcription factor 2; Dlx1/2/5: Distal-less homeobox 1/2 and 5;Id1/2/3: Inhibitor of DNA binding 1/2 and 3; Sp7, an alternative name for Osterix: Transcription factor Sp7; Hoxc8: Homeobox protein Hox-C8; Fkhr1: Forkhead protein FKHR1; Glis1/3: Gli homologous protein 1; Cfdp1: Craniofacial development protein 1; Lrp6: Low-density lipoprotein receptor-related protein 6; Segment polarity protein dishevelled homolog DVL-1; Ecsit: Evolutionarily conserved signaling intermediate in the Toll pathway, mitochondrial; PKCd: Protein kinase C, delta type; Ltbp2: Latent-transforming growth factor beta-binding protein 2; Grn: Granulin; BMP1: Bone Morphogenetic Protein 1; Plod1: Procollagen-lysine,2-oxoglutarate 5-dioxygenase 1; Postn: Periostin; Htra1: Serine protease HTRA1; Kazald1: Kazal-type serine protease inhibitor domain-containing protein 1 (IGFBP-rP10); Wnt3a: Protein Wnt-3a; Dkk1: Dickkopf-related protein 1 and Ctnn1b: Catenin beta-1.

Automatic matches of the figure's words to Homo sapiens gene names (unchecked): BAD, SIRT1, KAZALD1, NOS3, FOXO4, GLIS1, HTRA1, ID3, AKT1, CREB1, CFDP1, NKD2, AXIN1, PLOD1, CTNNB1, ECSIT, DAAM1, SMAD1, GLIS3, DKK1, LRP6, VANGL2, ID2, WNT3A, GRN, ID1, POSTN
